Relations of Homo sapiens TRPM7 in PhosphoSitePlus, through Pathway Commons

TRPM7 changes the state of ANXA1 [PMID 1309948, 2457808, 2844759, 5961668, 6218823, 8107964 and 59 more]; TMOD1 [PMID 1309948, 2457808, 2844759, 5961668, 6218823, 8107964 and 51 more].
TRPM7 controls phosphorylation of ANXA1 [PMID 15485879, 20068231, 21280599, 21406692, 22424773, 25278378 and 1 more]; EEF2K [PMID 14709557, 15024086, 20071362, 21112387, 21712546, 22216903 and 10 more]; MYH9 [PMID 18394644, 21406692, 21712546, 23312004, 24719451, 27251275]; PLCG2 [PMID 22759789]; TMOD1 [PMID 19137675].